Caption: A model for Upc2p and Ecm22p regulation. Sterol depletion and the ECM22-1 mutation caused decreased promoter occupancy by Ecm22p but increased transcriptional activation. In contrast, low sterol levels caused increases in Upc2p protein levels, an increase in the probability of each protein to be at a promoter, and greater potency of each bound Upc2p.
Paper: Dual Activators of the Sterol Biosynthetic Pathway of Saccharomyces cerevisiae: Similar Activation/Regulatory Domains but Different Response Mechanisms. Brandon S. J. Davies, et al. Mol Cell Biol. 2005 Aug;25(16):7375-7385. PMC1190251, F6
Pathway figure: A model for Upc2p and Ecm22p regulation
